# KdgR regulon

Organism: Bacteroides fragilis NCTC 9343
Source: RegPrecise 3
Regulator type: Transcription factor
Regulation mode: repressor
Size: 7 genes in 4 operons
Method: comparative genomics reconstruction; positions are relative to the first gene's start codon

Regulated operons:
Operon kduI1-kduD-BT3233
  Site: GTCGTGTGCGTAAACGGA at -61 (score 4.1)
  kduI1 (BF0082): 4-deoxy-L-threo-5-hexosulose-uronate ketol-isomerase (EC 5.3.1.17)
  kduD (BF0083): 2-deoxy-D-gluconate 3-dehydrogenase (EC 1.1.1.125)
  BT3233 (BF0084): putative secreted glycosyl hydrolase
Operon hexT
  Sites: GTCGTGTGCGAAAACGAT at -198 (score 4.5); ATTGTGTTCGATAACGAA at -176 (score 4.6)
  hexT (BF0809): Hexuronate transporter
Operon kdgR
  Sites: TCCGTGTGCGGACACAAA at -125 (score 5.5); AGTGTGTCCGGGCACAAA at -43 (score 5.7)
  kdgR (BF2720): Predicted transcriptional regulator for altronate catabolism, LacI family
Operon kdgK-kdgA
  Sites: TTTGTGCCCGGACACACT at -228 (score 5.7); TTTGTGTCCGCACACGGA at -146 (score 5.5)
  kdgK (BF2719): 2-dehydro-3-deoxygluconate kinase (EC 2.7.1.45)
  kdgA (BF2718): 2-dehydro-3-deoxyphosphogluconate aldolase (EC 4.1.2.14)

Biological process: Glucuronate utilization; Galacturonate utilization
Effector: 2-keto-3-deoxygluconate
Regulator family: LacI
Regulator locus tag: BF2720
Regulog: KdgR - Bacteroidaceae
